Pyridoxal kinase (Pyridoxal kinase PdxY, pdxY, UniProt B7V753)

Organism: Pseudomonas aeruginosa LESB58
EC: 2.7.1.35
Copies in the complex: 4

Function:
Pyridoxal kinase involved in the salvage pathway of pyridoxal 5'-phosphate (PLP). Catalyzes the phosphorylation of pyridoxal to PLP.